Tlcd3b (MGI:MGI:1916202)
GO-CAM causal activity model. Organism: Mus musculus.

Annotated activities:
- Tlcd3b acts causally upstream of or within negative regulation of fat cell differentiation [mutant phenotype: PMID 23275342]
- Tlcd3b acts causally upstream of or within ceramide biosynthetic process [direct assay: PMID 23275342]
- Tlcd3b has sphingosine N-acyltransferase activity [direct assay: PMID 22154806]
Other statements:
- Tlcd3b (located in Golgi apparatus) [direct assay: PMID 23275342]
- Tlcd3b (located in endoplasmic reticulum) [direct assay: PMID 23275342]